MNXR145789: Nitrate reductase (Menaquinol-8)

Reaction: 2 PMF [side 1] + nitrite [side 2] + MK-8 [side 2] + H2O [side 2] = 2 PMF [side 2] + Menaquinol 8 [side 2] + nitrate [side 2]
Mass and charge balanced. Transport between compartments.
Compounds:
- PMF (MNXM01; mnx:PMF), H, charge 1, SMILES [H+]
- nitrite (MNXM107; chebi:16301), NO2, charge -1, SMILES O=N[O-]
- MK-8 (MNXM1370053; chebi:205208), C51H72O2, charge 0, SMILES CC(C)=CCCC(C)=CCCC(C)=CCCC(C)=CCCC(C)=CCCC(C)=CCCC(C)=CCCC(C)=CCC1=C(C)C(=O)C2=C(C=CC=C2)C1=O
- H2O (WATER; mnx:WATER), H2O, charge 0, SMILES [H]O[H]
- Menaquinol 8 (MNXM1368769; biggM:mql8), C51H74O2, charge 0, SMILES CC(C)=CCCC(C)=CCCC(C)=CCCC(C)=CCCC(C)=CCCC(C)=CCCC(C)=CCCC(C)=CCC1=C(O)C2=C(C=CC=C2)C(O)=C1C
- nitrate (MNXM732398; chebi:17632), NO3, charge -1, SMILES O=[N+]([O-])[O-]

The same reaction in each source database:
- BiGG NO3R2 (Nitrate reductase (Menaquinol-8)): H2O H2O [cytosol] + Menaquinone 8 [cytosol] + Nitrite [cytosol] + 2 H+ [extracellular] = 2 H+ [cytosol] + Menaquinol 8 [cytosol] + Nitrate [cytosol]
- BiGG NO3R2pp (Nitrate reductase (Menaquinol-8) (periplasm)): H2O H2O [cytosol] + Menaquinone 8 [cytosol] + Nitrite [cytosol] + 2 H+ [periplasm] = 2 H+ [cytosol] + Menaquinol 8 [cytosol] + Nitrate [cytosol]
